Organism: Mus musculus

Receptors in cell-cell communication lists:
- Icam1|Icam4: listed by Baccin 2020; membrane ligand; curators' verdict: correct; PMID 16988024

Ligand: Itgax+Itgb2